Other in Saccharomyces cerevisiae S288C
Subsystem of yeast-GEM, a genome-scale metabolic model of Saccharomyces cerevisiae S288C, version 9.1.1. It holds 2 reactions and 2 genes.

1. Benzil reductase ((S)-benzoin forming) IRC24 (EC 1.1.1.320) (Increased recombination centers protein 24) (r_4198)
   NADP(+) + (S)-benzoin ⇌ H+ + NADPH + benzil  (cytoplasm)
   Genes: IRC24 [YIR036C]
   Note: added after new annotation (PR #142)

2. Acylamide aminohydrolase (r_4231), EC 3.5.1.4
   H2O + Benzamide ⇌ ammonium + Benzoate  (cytoplasm)
   Genes: AMD2 [YDR242W]
   KEGG R05590; MetaNetX MNXR109702
   Note: added after new annotation (PR #142)